Organisms with evidence: Shewanella sp. ANA-3, Salisediminibacterium selenitireducens, Chrysiogenes arsenatis
Source: MetaCyc

Reactions in order:
1. arsenous acid + an oxidized unknown electron carrier + H2O <=> arsenate + a reduced unknown electron carrier + 2 H+ (EC 1.20.99.1)
   enzyme: respiratory arsenate reductase [Shewanella sp. ANA-3], encoded by arrA (Shewana3_2341) + arrB (Shewana3_2340)
   enzyme: respiratory arsenate reductase [Bacillus selenitireducens], encoded by arrA (Q6WIG0); cofactors: an iron-sulfur cluster, MoO2-molybdopterin cofactor
   enzyme: respiratory arsenate reductase [Chrysiogenes arsenatis], encoded by arrA (Q5Y818); cofactors: an iron-sulfur cluster; activated by bis(guanylyl molybdopterin) cofactor (allosteric), Zn2+ (allosteric)
   enzyme: respiratory arsenate reductase [Bacillus selenitireducens], encoded by arrB
   enzyme: respiratory arsenate reductase [Chrysiogenes arsenatis], encoded by arrB

Genes (2): arrA, arrB

The pathway described above is: arsenate reduction (respiratory)

Identifier: PWY-4601
Pathway class: Anaerobic Respiration
Expected taxonomic range: Bacteria
